MNXR154409: O acetyltransferase

Reaction: Periplasmic O antigen group O:1 3 19 repeat unit on undecaprenyl diphosphate carrier (MNXM1094350) + acetyl-CoA (MNXM1104266) = Periplasmic O antigen group O:3 10 repeat unit on undecaprenyl diphosphate carrier (MNXM1094354) + CoA (MNXM727276)
Not balanced or not checked.
Compounds:
- Periplasmic O antigen group O:1 3 19 repeat unit on undecaprenyl diphosphate carrier (MNXM1094350; biggM:udcdpgal_a1_3_rmn_a1_4_man)
- acetyl-CoA (MNXM1104266; chebi:57288), C23H34N7O17P3S, charge -4, SMILES CC(=O)SCCNC(=O)CCNC(=O)[C@H](O)C(C)(C)COP(=O)([O-])OP(=O)([O-])OC[C@H]1O[C@@H](N2C=NC3=C2N=CN=C3N)[C@H](O)[C@@H]1OP(=O)([O-])[O-]
- Periplasmic O antigen group O:3 10 repeat unit on undecaprenyl diphosphate carrier (MNXM1094354; biggM:udcdpgal_a1_3_rmn_a1_4_manac)
- CoA (MNXM727276; chebi:57287), C21H32N7O16P3S, charge -4, SMILES CC(C)(COP(=O)([O-])OP(=O)([O-])OC[C@H]1O[C@@H](N2C=NC3=C2N=CN=C3N)[C@H](O)[C@@H]1OP(=O)([O-])[O-])[C@@H](O)C(=O)NCCC(=O)NCCS

The same reaction in each source database:
- BiGG ACTOA3_10 (O acetyltransferase): Coenzyme A + Periplasmic O antigen group O:3 10 repeat unit on undecaprenyl diphosphate carrier = Acetyl-CoA + Periplasmic O antigen group O:1 3 19 repeat unit on undecaprenyl diphosphate carrier
